Pathway figure: The inflammatory reflex
Paper: The Inflammatory Reflex and the Role of Complementary and Alternative Medical Therapies. Stacey L. Oke, et al. Ann N Y Acad Sci. ;1172:172-180. PMC4533858, F3

Caption: The inflammatory reflex. Activation of the vagus nerve results in the release of acetylcholine which inhibits NF-κB and stimulates the STAT3-SOC3 anti-inflammatory pathway via α7 nicotinic receptors (nAChR) on activated macrophages and other cytokine-producing cells. Ultimately, synthesis of TNF, HMGB1, and other pro-inflammatory cytokines implicated in inflammatory conditions is inhibited. (Modified from Tracey, Tracey, and Metz & Tracey.)
